Reaction class: C1b-C2b:*-*:C1b+C8y-C1b+C2y; C8y-C1y:*-*:C6a+N5x+S2x-C6a+N2x+S2x
KEGG reaction class RC02766 (atom-type changes at the reaction centre, the different atoms and the matched atoms)

Substrate-product pairs
* 2-[(2R,5Z)-2-Carboxy-4-methylthiazol-5(2H)-ylidene]ethyl phosphate / 2-(2-Carboxy-4-methylthiazol-5-yl)ethyl phosphate

Reactions
* 2-[(2R,5Z)-2-Carboxy-4-methylthiazol-5(2H)-ylidene]ethyl phosphate <=> 2-(2-Carboxy-4-methylthiazol-5-yl)ethyl phosphate (R09977)

Pathways
* Thiamine metabolism (rn00730)
* Metabolic pathways (rn01100)
* Biosynthesis of cofactors (rn01240)

Orthologs
* thiazole tautomerase (transcriptional regulator TenI) [EC:5.3.99.10] (K10810)
